RPL17P50 (Homo sapiens): relations recorded in Comparative Toxicogenomics Database
This database curates links between chemicals and genes. Its gene-to-gene pairs are inferred by rule, often only because both genes are linked to the same chemical, so the cited papers may not show a direct effect.

RPL17P50 has its expression controlled by INS [PMID 28628672].
RPL17P50 is affected by 3-isobutyl-1-methyl-7H-xanthine [PMID 28628672]; bisphenol A [PMID 28628672]; dexamethasone [PMID 28628672]; indometacin [PMID 28628672].